# References for The Store-operated Ca2+ Entry-associated Regulatory Factor (SARAF) Family (TC 8.A.111)

Dai, F., Y. Zhang, Q. Wang, Li, Y. Yang, S. Ma, and D. Yang. (2018). Overexpression of SARAF Ameliorates Pressure Overload-Induced Cardiac Hypertrophy Through Suppressing STIM1-Orai1 in Mice. Cell Physiol Biochem 47: 817-826.
Saldías, M.P., P. Cruz, I. Silva, O. Orellana-Serradell, B. Lavanderos, D. Maureira, R. Pinto, and O. Cerda. (2023). The Cytoplasmic Region of SARAF Reduces Triple-Negative Breast Cancer Metastasis through the Regulation of Store-Operated Calcium Entry. Int J Mol Sci 24:.
Yang, J., S. Li, Q. Wang, and D. Yang. (2019). Transmembrane protein 66 attenuates neointimal hyperplasia after carotid artery injury by SOCE inactivation. Mol Med Rep 20: 1436-1442.